OptFlux repository model iCA1273: Transport Outer Membrane
Organism: an organism that the file does not name
37 reactions and 24 genes.

1. 1 4 alpha D glucan transport via diffusion extracellular to periplasm irreversible, EC 2.4.1.161
   1 4 alpha D glucan [extra_organism] -> 1 4 alpha D glucan [periplasm]
   Genes: ECW_m4400

2. N acetylneuraminate transport via diffusion extracellular to periplasm
   N Acetylneuraminate [extra_organism] <-> N Acetylneuraminate [periplasm]
   Genes: ECW_m4668 or ECW_m1039 or ECW_m2416

3. adenosine transport via diffusion extracellular to periplasm
   Adenosine [extra_organism] <-> Adenosine [periplasm]
   Genes: ECW_m0480

4. Adenosylcobalimin transport via ton system extermal
   Adenosylcobalamin [extra_organism] + H+ [periplasm] -> Adenosylcobalamin [periplasm] + H+ [cytosol]
   Genes: ECW_m4324 and (ECW_m1344 and ECW_m3277 and ECW_m3278)

5. aerobactin secretion to extracellular
   aerobactin minus Fe3 [periplasm] + H+ [periplasm] -> aerobactin minus Fe3 [extra_organism] + H+ [cytosol]

6. aerobactin transport via ton system extracellular
   Aerobactin [extra_organism] + H+ [periplasm] -> Aerobactin [periplasm] + H+ [cytosol]

7. Cobinamide transport via ton system extermal
   Cobinamide [extra_organism] + H+ [periplasm] -> Cobinamide [periplasm] + H+ [cytosol]
   Genes: ECW_m4324 and (ECW_m1344 and ECW_m3277 and ECW_m3278)

8. Cob 1 alamin transport via ton system extermal
   Cob I alamin [extra_organism] + H+ [periplasm] -> Cob I alamin [periplasm] + H+ [cytosol]
   Genes: ECW_m4324 and (ECW_m1344 and ECW_m3277 and ECW_m3278)

9. Coprogen transport via ton system extracellular
   coprogen [extra_organism] + H+ [periplasm] -> coprogen [periplasm] + H+ [cytosol]
   Genes: ECW_m1210 and (ECW_m1344 and ECW_m3277 and ECW_m3278)

10. copper transport out via proton antiport
   Cu+ [cytosol] + H+ [extra_organism] -> Cu+ [extra_organism] + H+ [cytosol]
   Genes: ECW_m0624 and ECW_m0625 and ECW_m0626 and ECW_m0627

11. deoxyadenosine transport via diffusion extracellular to periplasm
   Deoxyadenosine [extra_organism] <-> Deoxyadenosine [periplasm]
   Genes: ECW_m0480

12. deoxycytidine transport via diffusion extracellular to periplasm
   Deoxycytidine [extra_organism] <-> Deoxycytidine [periplasm]
   Genes: ECW_m0480

13. Fatty acid dodecanoate transport via facilitated irreversible diffusion extracellular to periplasm
   Dodecanoate n C12 0 [extra_organism] -> Dodecanoate n C12 0 [periplasm]
   Genes: ECW_m2532

14. deoxyuridine transport via diffusion extracellular to periplasm
   Deoxyuridine [extra_organism] <-> Deoxyuridine [periplasm]
   Genes: ECW_m0480

15. ferric 2 3 dihydroxybenzoylserine transport via ton system extracellular
   ferric 2 3 dihydroxybenzoylserine [extra_organism] + H+ [periplasm] -> ferric 2 3 dihydroxybenzoylserine [periplasm] + H+ [cytosol]
   Genes: (ECW_m0861 and (ECW_m1344 and ECW_m3277 and ECW_m3278)) or (ECW_m2356 and (ECW_m1344 and ECW_m3277 and ECW_m3278))

16. Fe III hydroxamine transport via ton system extracellular
   Fe III hydroxamate [extra_organism] + H+ [periplasm] -> Fe III hydroxamate [periplasm] + H+ [cytosol]
   Genes: ECW_m0147 and (ECW_m1344 and ECW_m3277 and ECW_m3278)

17. ferrichrome transport via ton system extracellular
   Ferrichrome [extra_organism] + H+ [periplasm] -> Ferrichrome [periplasm] + H+ [cytosol]
   Genes: ECW_m0147 and (ECW_m1344 and ECW_m3277 and ECW_m3278)

18. Fe enterobactin transport via ton system extracellular
   Fe enterobactin [extra_organism] + H+ [periplasm] -> Fe enterobactin [periplasm] + H+ [cytosol]
   Genes: ECW_m0638 and (ECW_m1344 and ECW_m3277 and ECW_m3278)

19. ferroxamine transport via ton system extracellular
   ferroxamine [extra_organism] + H+ [periplasm] -> ferroxamine [periplasm] + H+ [cytosol]
   Genes: ECW_m0147 and (ECW_m1344 and ECW_m3277 and ECW_m3278)

20. D glucoseMaltotriose transport via diffusion extracellular to periplasm irreversible
   D Glucose [extra_organism] -> D Glucose [periplasm]
   Genes: ECW_m4400

21. Guanine transport via diffusion extracellular to periplasm
   Guanine [extra_organism] <-> Guanine [periplasm]
   Genes: ECW_m0480

22. H2O transport via diffusion extracellular to periplasm
   H2O [extra_organism] <-> H2O [periplasm]
   Genes: ECW_m1509 or ECW_m1039 or ECW_m2416 or ECW_m0355 or spontaneous or ECW_m4179 or ECW_m1415 or ECW_m1067

23. Hexadecanoate transport via facilitated irreversible diffusion extracellular to periplasm
   Hexadecanoate n C16 0 [extra_organism] -> Hexadecanoate n C16 0 [periplasm]
   Genes: ECW_m2532

24. Hexadecenoate transport via facilitated irreversible diffusion extracellular to periplasm
   Hexadecenoate n C16 1 [extra_organism] -> Hexadecenoate n C16 1 [periplasm]
   Genes: ECW_m2532

25. inosine transport via diffusion extracellular to periplasm
   Inosine [extra_organism] <-> Inosine [periplasm]
   Genes: ECW_m0480

26. maltohexaose transport via diffusion extracellular to periplasm irreversible
   Maltohexaose [extra_organism] -> Maltohexaose [periplasm]
   Genes: ECW_m4400

27. maltopentaoseMaltotriose transport via diffusion extracellular to periplasm irreversible
   Maltopentaose [extra_organism] -> Maltopentaose [periplasm]
   Genes: ECW_m4400

28. Maltotriose transport via diffusion extracellular to periplasm irreversible
   Maltotriose [extra_organism] -> Maltotriose [periplasm]
   Genes: ECW_m4400

29. maltotetraoseMaltotriose transport via diffusion extracellular to periplasm irreversible
   Maltotetraose [extra_organism] -> Maltotetraose [periplasm]
   Genes: ECW_m4400

30. maltoseMaltotriose transport via diffusion extracellular to periplasm irreversible
   Maltose [extra_organism] -> Maltose [periplasm]
   Genes: ECW_m4400

31. myo inositol phosphate transport via diffusion extracellular to periplasm
   myo Inositol hexakisphosphate [extra_organism] -> myo Inositol hexakisphosphate [periplasm]

32. Octadecanoate transport via facilitated irreversible diffusion extracellular to periplasm
   octadecanoate n C18 0 [extra_organism] -> octadecanoate n C18 0 [periplasm]
   Genes: ECW_m2532

33. Octadecenoate n C181 transport via facilitated irreversible diffusion extracellular to periplasm
   octadecenoate n C18 1 [extra_organism] -> octadecenoate n C18 1 [periplasm]
   Genes: ECW_m2532

34. protoheme transport irreversible out via diffusion periplasm to extracellular
   Protoheme [periplasm] -> Protoheme [extra_organism]

35. Tetradecanoate transport via facilitated irreversible diffusion extracellular to periplasm
   tetradecanoate n C14 0 [extra_organism] -> tetradecanoate n C14 0 [periplasm]
   Genes: ECW_m2532

36. Tetradecenoate transport via facilitated irreversible diffusion extracellular to periplasm
   tetradecenoate n C14 1 [extra_organism] -> tetradecenoate n C14 1 [periplasm]
   Genes: ECW_m2532

37. uridine transport via diffusion extracellular to periplasm
   Uridine [extra_organism] <-> Uridine [periplasm]
   Genes: ECW_m0480

Genes: ECW_m4400, ECW_m4668, ECW_m1039, ECW_m2416, ECW_m0480, ECW_m4324, ECW_m1344, ECW_m3277, ECW_m3278, ECW_m1210, ECW_m0624, ECW_m0625, ECW_m0626, ECW_m0627, ECW_m2532, ECW_m0861, ECW_m2356, ECW_m0147, ECW_m0638, ECW_m1509, ECW_m0355, ECW_m4179, ECW_m1415, ECW_m1067